Ca5b (MGI:MGI:1926249)
GO-CAM causal activity model. Organism: Mus musculus.

Annotated activities:
- Ca5b has carbonate dehydratase activity [direct assay: PMID 10677517]
- Ca5b acts causally upstream of or within response to bacterium [expression pattern: PMID 23012479]
Other statements:
- Ca5b (located in mitochondrion) [direct assay: PMID 10677517]
- Ca5b (located in mitochondrion) [high throughput direct assay: PMID 18614015]